ModelSEED biochemistry: transport reactions without an EC number (part 2 of 32)

5116 reactions.

Phosphoenolpyruvate [inside] + D-Fructose [outside] => Pyruvate [inside] + D-fructose-1-phosphate [inside]
  D-fructose transport via PEP:Pyr PTS, rxn05560; dG'0 -10.8 +/- 1.5 kcal/mol (dGPredictor); BiGG FRUpts, FRUptspp; also called TRANS-RXN-158.cp; fructose-specific PTS system enzyme IIBC component; mannose-specific PTS system component IIAB; mannose-specific PTS system component IIC
2 Phosphate [inside] + Glucose-1-phosphate [outside] <=> 2 Phosphate [outside] + Glucose-1-phosphate [inside]
  Glucose-1-phosphate transport via phosphate antiport, rxn05562
2 Phosphate [inside] + D-glucose-6-phosphate [outside] <=> 2 Phosphate [outside] + D-glucose-6-phosphate [inside]
  Glucose-6-phosphate transport via phosphate antiport, rxn05563; BiGG G6Pt6_2
H+ [outside] + GABA [outside] <=> H+ [inside] + GABA [inside]
  Proline-specific permease, rxn05564; dG'0 0.0 +/- 1.0 kcal/mol (Group contribution); MetaCyc TRANS-RXN-57; BiGG ABUTt2, ABUTt2pp, ABUTt2r, GABAt2, PUT4_4, UGA4_1; Rhea 28915, 28916, 28917, 28918; also called 4-aminobutanoate:proton symport; 4-aminobutyrate transport in via proton symport; Gamma-aminobutyric acid permease; TRANS-RXN-57.cp
H+ [outside] + Galactose [outside] <=> H+ [inside] + Galactose [inside]
  D-galactose transport in via proton symport, rxn05566; MetaCyc TRANS-RXN-21; BiGG GALt2, GALt2pp; Rhea 29019, 29020, 29021, 29022; also called D-galactosetransportinviaprotonsymport; Galactose:H+ symporter; galactose:proton symport
Phosphoenolpyruvate [inside] + Dulcose [outside] <=> Pyruvate [inside] + Galactitol 1-phosphate [inside]
  Galactitol transport via PEP:Pyr PTS, rxn05567; dG'0 -9.1 +/- 0.6 kcal/mol (eQuilibrator); BiGG GALTpts, GALTptspp; also called TRANS-RXN-161.cp
D-Glucosamine phosphate [outside] <=> D-Glucosamine phosphate [inside]
  Transport of D-glucosamine 6-phosphate, extracellular, rxn05568; BiGG GAM6Pt, GAM6Pt6_2pp, GAMAN6Ptex, U221; also called D-Glucosamine 6-phosphate transport via phosphate antiport; D-glucosamine 6-phosphate reversible uniport; D-glucosamine 6-phosphate transport via diffusion; Transport of D-glucosamine 6-phosphate
Phosphoenolpyruvate [inside] + GLUM [outside] <=> Pyruvate [inside] + D-Glucosamine phosphate [inside]
  D-glucosamine transport via PEP:Pyr PTS, rxn05569; MetaCyc TRANS-RXN-167A; BiGG GAMpts, GAMptspp; also called TRANS-RXN-167A.cp; mannose-specific PTS system component IIAB; mannose-specific PTS system component IIC; mannose-specific PTS system component IID
H2O [inside] + ATP [inside] + gamma-butyrobetaine [outside] => ADP [inside] + Phosphate [inside] + H+ [inside] + gamma-butyrobetaine [inside]
  gamma-butyrobetaine transport in via ABC system, rxn05570; dG'0 -6.3 +/- 0.1 kcal/mol (eQuilibrator)
H+ [outside] + GLCN [outside] <=> H+ [inside] + GLCN [inside]
  D-gluconate transport via proton symport, reversible, rxn05571; MetaCyc TRANS-RXN0-209; BiGG GLCNt2, GLCNt2ir, GLCNt2r, GLCNt2rpp; Rhea 28831, 28832, 28833, 28834; also called D-gluconate transport via proton symport; D-gluconate:proton symport; TRANS-RXN0-209.cp
D-Glucose [outside] + H+ [outside] <=> D-Glucose [inside] + H+ [inside]
  D-glucose transport in via proton symport, rxn05573; MetaCyc RXN0-7077; BiGG GLCt2, GLCt2pp; Rhea 69556, 69557, 69558, 69559; also called D-glucose:proton symport; D-glucosetransportinviaprotonsymport
Glyoxalate [outside] + H+ [outside] <=> Glyoxalate [inside] + H+ [inside]
  glyoxylate transport in via proton symport, rxn05577; dG'0 0.0 +/- 0.8 kcal/mol (Group contribution); BiGG GLXt2ex, GLXt2pp; also called glyoxylate transport
H+ [outside] + Glycerol-3-phosphate [outside] <=> H+ [inside] + Glycerol-3-phosphate [inside]
  TRANS-RXNBWI-115531.ce, rxn05578; dG'0 0.0 +/- 1.1 kcal/mol (Group contribution); also called glycerol-3-phosphate transport in via proton symport
Glycogen [outside] <=> Glycogen [inside]
  Glycogen transport in, rxn05580; BiGG GLCNtv, GLYCOGENtex, GLYCOGENtpp; also called Glycogen transport via autophagy
Glycerol [inside] <=> Glycerol [outside]
  RXN0-1683.ce.maizeexp.GLYCEROL_GLYCEROL, rxn05581; dG'0 0.0 +/- 1.3 kcal/mol (Group contribution); MetaCyc TRANS-RXN-131; BiGG FPS1, GLYCt, GLYCt5, GLYCtex, GLYCtpp; Rhea 29675, 29676, 29677, 29678; also called RXN0-1683; TRANS-RXNBWI-115506; glycerol transport; glycerol transport in/out via diffusion reversible
H2O [inside] + ATP [inside] + hexanesulfonate [outside] => ADP [inside] + Phosphate [inside] + H+ [inside] + hexanesulfonate [inside]
  hexanesulfonate transport via ABC system, rxn05585; dG'0 -6.3 +/- 0.1 kcal/mol (eQuilibrator)
Hg2+ [outside] <=> Hg2+ [inside]
  TRANS-RXNAVI-27772.ce, rxn05586; BiGG HG2tex, HGt; Rhea 32815, 32816, 32817, 32818; also called mercury (Hg+2) transport via diffusion; mercury transp or t; mercury transport
H+ [outside] + Mg [outside] + Isocitrate [outside] <=> H+ [inside] + Mg [inside] + Isocitrate [inside]
  isocitrate transport in via Mg complex, rxn05589
H+ [outside] + Isocitrate [outside] <=> H+ [inside] + Isocitrate [inside]
  isocitrate transport in/out via proton symport, rxn05590; BiGG ICITt2; also called isocitrate transport in via proton symport
H+ [outside] + L-Inositol [outside] <=> H+ [inside] + L-Inositol [inside]
  Myo-inositol transporter 1, rxn05593; BiGG INSTt2, ITR1, ITR2; Rhea 60364, 60365, 60366, 60367; also called inositol transport in via proton symport
H2O [inside] + ATP [inside] + Isethionate [outside] => ADP [inside] + Phosphate [inside] + H+ [inside] + Isethionate [inside]
  Isethionate transport via ABC system, rxn05594; dG'0 -6.3 +/- 0.1 kcal/mol (eQuilibrator); BiGG ISETACabcpp
H2O [inside] + ATP [inside] + Lanthionine [outside] => ADP [inside] + Phosphate [inside] + H+ [inside] + Lanthionine [inside]
  lanthionine transport via ABC system, rxn05597; dG'0 -6.3 +/- 0.1 kcal/mol (eQuilibrator); MetaCyc TRANS-RXN0-513
H2O [inside] + ATP [inside] + L-Cysteate [outside] => ADP [inside] + Phosphate [inside] + H+ [inside] + L-Cysteate [inside]
  cysteate transport via ABC system, rxn05599; dG'0 -6.3 +/- 0.1 kcal/mol (eQuilibrator)
H2O [inside] + ATP [inside] + Lipoate [outside] => ADP [inside] + Phosphate [inside] + H+ [inside] + Lipoate [inside]
  lipoic acid transport via ABC system, rxn05601; dG'0 -6.3 +/- 0.1 kcal/mol (eQuilibrator)
H+ [outside] + L-Lactate [outside] <=> H+ [inside] + L-Lactate [inside]
  L-lactate reversible transport via proton symport, rxn05602; dG'0 0.0 +/- 0.7 kcal/mol (Group contribution); MetaCyc TRANS-RXN-104; BiGG L-LACt2, L-LACt2r, L-LACt2rpp, L-LACt4, L-LACtm, L_LACt2r; Rhea 29415, 29416, 29417, 29418; also called L-lactate transport; L-lactatereversibletransportviaprotonsymport; TRANS-RXN-104.cp
H+ [outside] + D-Malate [outside] <=> H+ [inside] + D-Malate [inside]
  D-malate transport in via proton symport, rxn05603; dG'0 0.0 +/- 0.9 kcal/mol (Group contribution)
2 H+ [outside] + L-Malate [outside] + L-Lactate [inside] + Na+ [inside] <=> 2 H+ [inside] + L-Malate [inside] + L-Lactate [outside] + Na+ [outside]
  malate-H+/Na+-lactate antiporter, rxn05604
Phosphoenolpyruvate [inside] + Maltose [outside] => Pyruvate [inside] + maltose-6-phosphate [inside]
  maltose transport via PEP:Pyr PTS, rxn05607; dG'0 -9.0 +/- 0.7 kcal/mol (eQuilibrator); BiGG MALTpts, MALTptspp
H+ [outside] + D-Mannose1-phosphate [outside] <=> H+ [inside] + D-Mannose1-phosphate [inside]
  MAN1P transport in/out via proton symport, rxn05609; BiGG MAN1Pt6ex, MAN1Pt6pp; also called D-manose-1-phosphate transport in/out via proton symport
Phosphoenolpyruvate [inside] + D-Mannose [outside] => Pyruvate [inside] + D-mannose-6-phosphate [inside]
  D-mannose transport via PEP:Pyr PTS, rxn05610; dG'0 -9.4 +/- 1.5 kcal/mol (dGPredictor); BiGG MANpts, MANptspp; also called mannose-specific PTS system component IIAB; mannose-specific PTS system component IIC; mannose-specific PTS system component IID
H+ [outside] + D-Mannose [outside] <=> H+ [inside] + D-Mannose [inside]
  D-mannose transport in via proton symport, rxn05611; BiGG MANt2; Rhea 69560, 69561, 69562, 69563
H+ [outside] + Melibiose [outside] <=> H+ [inside] + Melibiose [inside]
  TRANS-RXNAVI-26524.ce.brachyexp.MELIBIOSE_MELIBIOSE, rxn05612; MetaCyc TRANS-RXN-94; BiGG MELIBt2, MELIBt2pp, U164; Rhea 28855, 28856, 28857, 28858; also called TRANS-RXN-94.cp; Transport of melibiose; melibiose transport in via symport; melibiose:proton symport
H2O [inside] + ATP [inside] + L-Methionine S-oxide [outside] => ADP [inside] + Phosphate [inside] + H+ [inside] + L-Methionine S-oxide [inside]
  L-methionine S-oxide transport via ABC system, rxn05613; dG'0 -6.3 +/- 0.1 kcal/mol (eQuilibrator); MetaCyc TRANS-RXN0-511; BiGG METSabc
H2O [inside] + ATP [inside] + L-methionine R-oxide [outside] => ADP [inside] + Phosphate [inside] + H+ [inside] + L-methionine R-oxide [inside]
  L-methionine R-oxide transport via ABC system, rxn05614; dG'0 -6.3 +/- 0.1 kcal/mol (eQuilibrator); BiGG METSRabc
L-Methionine [inside] + H+ [outside] <=> L-Methionine [outside] + H+ [inside]
  L-methionine transport out via proton antiport, rxn05615; MetaCyc RXN0-7050; also called L-methionine:proton antiport
Phosphoenolpyruvate [inside] + D-Mannitol [outside] => Pyruvate [inside] + D-mannitol, 1-(dihydrogenphosphate) [inside]
  mannitol transport via PEP:Pyr PTS, rxn05617; dG'0 -9.3 +/- 1.5 kcal/mol (dGPredictor); MetaCyc TRANS-RXN-156; BiGG MNLpts, MNLptspp; also called TRANS-RXN-156.cp; mannitol-specific PTS system IIA component; mannitol-specific PTS system IIBC component
H2O [inside] + ATP [inside] + MOPS [outside] => ADP [inside] + Phosphate [inside] + H+ [inside] + MOPS [inside]
  MOPS transport via ABC system, rxn05620; dG'0 -6.3 +/- 0.1 kcal/mol (eQuilibrator)
H2O [inside] + ATP [inside] + methanesulfonate [outside] => ADP [inside] + Phosphate [inside] + H+ [inside] + methanesulfonate [inside]
  methanesulfonate transport via ABC system, rxn05621; dG'0 -6.3 +/- 0.1 kcal/mol (eQuilibrator); BiGG MSO3abcpp
NAC [outside] <=> NAC [inside]
  Nicotinic acid uptake, rxn05623
H+ [outside] + Nitrite [outside] <=> H+ [inside] + Nitrite [inside]
  nitrite transport in via proton symport, reversible, rxn05625; BiGG NO2t2, NO2t2ir, NO2t2r, NO2t2rpp; also called nitrite transport in via proton symport
H+ [outside] + Nitrite [inside] <=> H+ [inside] + Nitrite [outside]
  nitrite transport out via proton antiport, rxn05626; MetaCyc TRANS-RXN-26; Rhea 28979, 28980, 28981, 28982; also called TRANS-RXN-26.cp; nitrite:proton antiport
H+ [outside] + Nitrate [outside] <=> H+ [inside] + Nitrate [inside]
  nitrate transport in via proton symport, rxn05627; MetaCyc TRANS-RXN-413; also called nitrate:H+ symport; nitratetransportinviaprotonsymport
Ornithine [outside] + H+ [outside] <=> Ornithine [inside] + H+ [inside]
  Arginine permease, rxn05628; BiGG CAN1_2, GAP1_21, ORNt2, ORNt2r; also called ornithine transport in via proton symport; orntithine reversible transport in via proton symport; orntithinereversibletransportinviaprotonsymport
H+ [outside] + Palatinose [outside] <=> H+ [inside] + Palatinose [inside]
  Palatinose transport in via proton symport, rxn05629
Phosphoenolpyruvate [outside] + H+ [outside] <=> Phosphoenolpyruvate [inside] + H+ [inside]
  TRANS-RXNAVI-27529.ce, rxn05630; BiGG PEPt6ex, PEPt6pp; also called Phosphoenolpyruvate transport in via proton symport; phosphoenolpyruvate transport
H2O [inside] + ATP [inside] + PPi [outside] => ADP [inside] + Phosphate [inside] + PPi [inside] + H+ [inside]
  TRANS-RXNAVI-12493.ce, rxn05635; dG'0 -6.3 +/- 0.1 kcal/mol (eQuilibrator); BiGG PPIabcpp; also called diphosphate transport in via ABC system
H+ [outside] + Urate [outside] <=> H+ [inside] + Urate [inside]
  TRANS-RXN-207.ce, rxn05636; MetaCyc TRANS-RXN-207, TRANS-RXN0-530; BiGG PRIt2ex, PRIt2pp; also called Urate permease; Uric acid permease; urate:proton symport
H2O [inside] + ATP [inside] + Octodecanoyl-ACP [outside] => ADP [inside] + Phosphate [inside] + H+ [inside] + Octodecanoyl-ACP [inside]
  proline betaine transport in via ABC system, rxn05637; dG'0 -6.3 +/- 0.1 kcal/mol (eQuilibrator)
H+ [outside] + L-Proline [outside] <=> H+ [inside] + L-Proline [inside]
  TRANS-RXNBWI-115637.ce.maizeexp.PRO_PRO, rxn05638; MetaCyc TRANS-RXN-29; BiGG GAP1_14, PROt2, PROt2pp, PROt2r, PROt2rpp, PUT4_3; Rhea 28963, 28964, 28965, 28966; also called L-proline reversible transport via proton symport; L-proline transport in via proton symport; L-proline:proton symport; L-prolinereversibletransportviaprotonsymport
H+ [outside] + D-O-Phosphoserine [outside] <=> H+ [inside] + D-O-Phosphoserine [inside]
  D-O-Phosphoserine transport in/out via proton symport, rxn05639; dG'0 0.0 +/- 0.9 kcal/mol (Group contribution)
H+ [outside] + phosphoserine [outside] <=> H+ [inside] + phosphoserine [inside]
  O-Phospho-L-serine transport in via proton symport, rxn05640; dG'0 0.0 +/- 0.9 kcal/mol (Group contribution)
H+ [outside] + Melitose [outside] <=> H+ [inside] + Melitose [inside]
  TRANS-RXNAVI-26524.ce.brachyexp.CPD-1099_CPD-1099, rxn05643; also called Raffinose transport in via proton symport
H+ [outside] + Riboflavin [outside] <=> H+ [inside] + Riboflavin [inside]
  riboflavin transport in via proton symport, rxn05645; BiGG RIBFLVt2, RIBFLVt6, U229; also called riboflavin transport in/out via proton symport
H+ [outside] + L-Rhamnose [outside] <=> H+ [inside] + L-Rhamnose [inside]
  L-rhamnose transport via proton symport, rxn05646; MetaCyc TRANS-RXN-112; BiGG RMNt, RMNtpp; Rhea 29947, 29948, 29949, 29950; also called L-rhamnose:proton symport; TRANS-RXN-112.cp
Phosphoenolpyruvate [inside] + Salicin [outside] => Pyruvate [inside] + Salicin-6P [inside]
  salicin transport via PEP:Pyr PTS, rxn05647; dG'0 -9.4 +/- 1.5 kcal/mol (dGPredictor); BiGG SALCpts; also called TRANS-RXN-153A.cp
H+ [outside] + Sorbitol [outside] <=> H+ [inside] + Sorbitol [inside]
  TRANS-RXNAVI-26524.ce.brachyexp.SORBITOL_SORBITOL, rxn05648; also called D-sorbitol transport in via proton symport
H+ [outside] + Spermidine [inside] <=> H+ [inside] + Spermidine [outside]
  spermidine transport in via proton antiport, rxn05652; MetaCyc TRANS-RXN0-266; BiGG SPMDt3, SPMDt3i; Rhea 28735, 28736, 28737, 28738; also called TRANS-RXN0-266.cp; spermidine transport out via proton antiport; spermidine:proton antiport; spermidine:proton antiporter (reversible)
L-Sorbose [outside] <=> L-Sorbose [inside]
  TRANS-RXNAVI-26433.ce.brachyexp.CPD-9570_CPD-9570, rxn05653; BiGG SRB_Lt, U157; also called L-sorbose reversible transport; Transport of sorbose
Phosphoenolpyruvate [inside] + Sucrose [outside] <=> Pyruvate [inside] + 6-Phosphosucrose [inside]
  sucrose transport via PEP:Pyr PTS, rxn05655; dG'0 -9.4 +/- 1.5 kcal/mol (dGPredictor); BiGG SUCpts, SUCptspp; also called sucrose transport via PEP:Pyr; sucrose-specific PTS system IIBC component
H2O [inside] + ATP [inside] + Sulfoacetate [outside] => ADP [inside] + Phosphate [inside] + H+ [inside] + Sulfoacetate [inside]
  sulfoacetate transport via ABC system, rxn05656; dG'0 -6.3 +/- 0.1 kcal/mol (eQuilibrator); BiGG SULFACabcpp
H2O [inside] + ATP [inside] + Thioglycolate [outside] => ADP [inside] + Phosphate [inside] + H+ [inside] + Thioglycolate [inside]
  thioglycolate transport via ABC system, rxn05657; dG'0 -6.3 +/- 0.1 kcal/mol (eQuilibrator)
H+ [outside] + Thymine [outside] <=> H+ [inside] + Thymine [inside]
  thymine transport in/out via proton symport, rxn05659; MetaCyc TRANS-RXN-362; also called thymine:proton symport
H+ [outside] + Trimetaphosphate [outside] <=> H+ [inside] + Trimetaphosphate [inside]
  TMP transport in/out via proton symport, rxn05661
H+ [outside] + UMP [outside] <=> H+ [inside] + UMP [inside]
  TRANS-RXNAVI-27988.ce.brachyexp.UMP_UMP, rxn05665; also called UMP transport in via proton symport
Urea [outside] <=> Urea [inside]
  TRANS-RXN4LZ-7041.ce, rxn05667; MetaCyc TRANS-RXN0-460; BiGG UREAt, UREAtex, UREAtpp; Rhea 32799, 32800, 32801, 32802; also called EX_urea_e; TRANS-RXN0-460.cp; Urea transport via diffusion; Urea transport via facilitate diffusion
H+ [outside] + L-Valine [outside] <=> H+ [inside] + L-Valine [inside]
  TRANS-RXNBWI-115637.ce.maizeexp.VAL_VAL, rxn05669; dG'0 0.0 +/- 1.2 kcal/mol (Group contribution); BiGG AGP1_11, BAP2_8, BAP3_8, GAP1_17, VALt2, VALt2m; also called Amino acid transporter (val-L); L-valine reversible transport via proton symport; L-valine transport in via proton symport; Valine reversible transport via proton symport
H+ [outside] + Xylose [outside] <=> H+ [inside] + Xylose [inside]
  D-xylose transport in via proton symport, rxn05671; BiGG XYLt2, XYLt2pp; Rhea 28959, 28960, 28961, 28962; also called D-xylose proton-symporter; xyloside transporter
H+ [outside] + D-Glutamate [outside] <=> H+ [inside] + D-Glutamate [inside]
  D-glutamate transport in via proton symport, rxn05672; dG'0 0.0 +/- 1.1 kcal/mol (Group contribution)
H+ [outside] + Citrulline [outside] <=> H+ [inside] + Citrulline [inside]
  L-Citrulline transport in via proton symport, rxn05674; BiGG CITR_Lt2, CITR_Lt2ex, CITR_Lt2pp
H+ [outside] + D-mannose-6-phosphate [outside] <=> H+ [inside] + D-mannose-6-phosphate [inside]
  MAN6P transport in/out via proton symport, rxn05676
H+ [outside] + Quinol [outside] <=> H+ [inside] + Quinol [inside]
  hydroquinone transport in/out via proton symport, rxn05678; BiGG HQNt6ex, HQNt6pp
H+ [outside] + dTMP [outside] <=> H+ [inside] + dTMP [inside]
  TRANS-RXNAVI-27988.ce.brachyexp.TMP_TMP, rxn05679; also called dTMP transport in/out via proton symport
H+ [outside] + Xanthosine [outside] <=> H+ [inside] + Xanthosine [inside]
  TRANS-RXNBWI-115572.ce.maizeexp.XANTHOSINE_XANTHOSINE, rxn05680; MetaCyc TRANS-RXN-31; BiGG U178, XTSNt2, XTSNt2i, XTSNt2r, XTSNt2rpp; Rhea 28939, 28940, 28941, 28942; also called TRANS-RXN-31.cp; Transport of xanthosine; Xanthosine transport via proton symport; xanthosine transport in via proton symport
H+ [outside] + 2-keto-3-deoxygluconate [outside] <=> H+ [inside] + 2-keto-3-deoxygluconate [inside]
  2-dehydro-3-deoxy-D-gluconate transport via proton symport, reversible, rxn05681; MetaCyc TRANS-RXN-113; BiGG DDGLCNt2, DDGLCNt2r, DDGLCNt2rpp; Rhea 29943, 29944, 29945, 29946; also called 2-dehydro-3-deoxy-D-gluconate:proton symport; TRANS-RXN-113.cp
H+ [outside] + Allantoin [outside] <=> H+ [inside] + Allantoin [inside]
  allantoin transport in via proton symport, rxn05682; BiGG ALLNt2, ALLTNt2r, ALLTNt2rpp, ALLTNt6; also called Allantoin permease
H+ [outside] + Butyrate [outside] <=> H+ [inside] + Butyrate [inside]
  Butyrate transport via proton symport, reversible, rxn05683; dG'0 0.0 +/- 0.7 kcal/mol (Group contribution); BiGG BUTt2r, BUTt2rpp; also called butanoate transport in via proton symport
H+ [outside] + L-Homoserine [outside] <=> H+ [inside] + L-Homoserine [inside]
  TRANS-RXNBWI-115359.ce, rxn05684; dG'0 0.0 +/- 1.0 kcal/mol (Group contribution); also called L-Homoserine transport in via proton symport
H+ [outside] + Ribitol [outside] <=> H+ [inside] + Ribitol [inside]
  TRANS-RXNAVI-26524.ce.brachyexp.RIBITOL_RIBITOL, rxn05685; also called Adonitol transport in via proton symport
H+ [outside] + Tyramine [outside] <=> H+ [inside] + Tyramine [inside]
  Tyramine transport in via proton symport, rxn05686
H+ [outside] + Putrescine [outside] <=> H+ [inside] + Putrescine [inside]
  Transport of putrescine, extracellular, rxn05687; MetaCyc TRANS-RXN-69; BiGG PTRCt2, PTRCt2pp, PTRCt2r, U171; Rhea 28891, 28892, 28893, 28894; also called Putrescine transport in via proton symport; TRANS-RXN-69.cp; Transport of putrescine; putrecine:proton symporter (irreversible)
H+ [outside] + Pectin [outside] <=> H+ [inside] + Pectin [inside]
  Pectin transport in via proton symport, rxn05688
H+ [outside] + D-Tagatose [outside] <=> H+ [inside] + D-Tagatose [inside]
  TRANS-RXNAVI-26524.ce.brachyexp.TAGATOSE_TAGATOSE, rxn05689; also called D-Tagatose transport in via proton symport
H+ [outside] + D-Fucose [outside] <=> H+ [inside] + D-Fucose [inside]
  D-Fucose transport in via proton symport, rxn05690; Rhea 35011, 35012, 35013, 35014
H+ [outside] + L-Fucose [outside] <=> H+ [inside] + L-Fucose [inside]
  L-fucose transport via proton symport, rxn05691; BiGG FUCt, FUCtpp; Rhea 29023, 29024, 29025, 29026; also called L-Fucose transport in via proton symport; Transport of L-fucose
H+ [outside] + L-Lyxose [outside] <=> H+ [inside] + L-Lyxose [inside]
  L-Lyxose transporter, rxn05692; MetaCyc TRANS-RXN0-236; BiGG LLXt2, LYXt2pp; also called L-Lyxose transport in via proton symport; L-Lyxose transport via proton symport; L-lyxopyranose:proton symport
H+ [outside] + Stachyose [outside] <=> H+ [inside] + Stachyose [inside]
  TRANS-RXNAVI-26524.ce.brachyexp.CPD-170_CPD-170, rxn05693; also called Stachyose transport in via proton symport
H+ [outside] + 5-Oxoproline [outside] <=> H+ [inside] + 5-Oxoproline [inside]
  L-Pyroglutamic Acid transport in via proton symport, rxn05694
H+ [outside] + Inulin [outside] <=> H+ [inside] + Inulin [inside]
  TRANS-RXNAVI-26524.ce.brachyexp.NYSTOSE_NYSTOSE, rxn05695; also called Inulin transport in via proton symport
H+ [outside] + Glucosaminate [outside] <=> H+ [inside] + Glucosaminate [inside]
  D-Glucosaminic Acid transport in via proton symport, rxn05696
H+ [outside] + D-Psicose [outside] <=> H+ [inside] + D-Psicose [inside]
  TRANS-RXNAVI-26524.ce.brachyexp.PSICOSE_PSICOSE, rxn05697; also called D-Psicose transport in via proton symport
H+ [outside] + Lactulose [outside] <=> H+ [inside] + Lactulose [inside]
  TRANS-RXNAVI-26524.ce.brachyexp.CPD-3561_CPD-3561, rxn05698; MetaCyc RXN0-7215; also called Lactulose transport in via proton symport; lactulose:proton symport
H+ [outside] + Gentiobiose [outside] <=> H+ [inside] + Gentiobiose [inside]
  TRANS-RXNAVI-26524.ce.brachyexp.CPD-3605_CPD-3605, rxn05699; also called Gentiobiose transport in via proton symport
H+ [outside] + Amygdalin [outside] <=> H+ [inside] + Amygdalin [inside]
  Amygdalin transport in via proton symport, rxn05700
H+ [outside] + b-Methyl-D-Glucoside [outside] <=> H+ [inside] + b-Methyl-D-Glucoside [inside]
  b-Methyl-D-Glucoside transport in via proton symport, rxn05701
H+ [outside] + Hydroxylamine [outside] <=> H+ [inside] + Hydroxylamine [inside]
  Hydroxylamine transport in via proton symport, rxn05703
H+ [outside] + Methanamine [outside] <=> H+ [inside] + Methanamine [inside]
  Monomethylamine symport, rxn05704; BiGG MMAt; also called Methylamine transport in via proton symport
H+ [outside] + Histamine [outside] <=> H+ [inside] + Histamine [inside]
  Histamine transport in via proton symport, rxn05706
H+ [outside] + Formamide [outside] <=> H+ [inside] + Formamide [inside]
  Formamide transport in via proton symport, rxn05708; dG'0 0.0 +/- 1.1 kcal/mol (Group contribution)
H+ [outside] + D-Lysine [outside] <=> H+ [inside] + D-Lysine [inside]
  D-Lysine transport in via proton symport, rxn05709
H+ [outside] + Ethylamine [outside] <=> H+ [inside] + Ethylamine [inside]
  Ethylamine transport in via proton symport, rxn05710; dG'0 0.0 +/- 0.7 kcal/mol (Group contribution)
H+ [outside] + D-Asparagine [outside] <=> H+ [inside] + D-Asparagine [inside]
  D-Asparagine transport in via proton symport, rxn05711
H+ [outside] + D-Chondrosamine [outside] <=> H+ [inside] + D-Chondrosamine [inside]
  TRANS-RXNAVI-26524.ce.brachyexp.GALACTOSAMINE_GALACTOSAMINE, rxn05713; also called D-Galactosamine transport in via proton symport
H+ [outside] + D-Mannosamine [outside] <=> H+ [inside] + D-Mannosamine [inside]
  TRANS-RXNAVI-26524.ce.brachyexp.CPD-3683_CPD-3683, rxn05714; also called D-Mannosamine transport in via proton symport
H+ [outside] + D-Valine [outside] <=> H+ [inside] + D-Valine [inside]
  D-Valine transport in via proton symport, rxn05715; dG'0 0.0 +/- 1.2 kcal/mol (Group contribution)
H+ [outside] + Phosphoethanolamine [outside] <=> H+ [inside] + Phosphoethanolamine [inside]
  O-Phosphoryl-Ethanolamine transport in via proton symport, rxn05716; dG'0 0.0 +/- 0.9 kcal/mol (Group contribution)
H+ [outside] + Triphosphate [outside] <=> H+ [inside] + Triphosphate [inside]
  Tripolyphosphate transport in via proton symport, rxn05717
H+ [outside] + Phosphocholine [outside] <=> H+ [inside] + Phosphocholine [inside]
  Phosphoryl Choline transport in via proton symport, rxn05718
H+ [outside] + 3',5'-Cyclic CMP [outside] <=> H+ [inside] + 3',5'-Cyclic CMP [inside]
  Cytidine- 3',5'-Cyclic Monophosphate transport in via proton symport, rxn05719
H+ [outside] + cGMP [outside] <=> H+ [inside] + cGMP [inside]
  Guanosine- 3',5'-Cyclic Monophosphate transport in via proton symport, rxn05720
H+ [outside] + AMP 2'-phosphate [outside] <=> H+ [inside] + AMP 2'-phosphate [inside]
  Adenosine- 2'-Monophosphate transport in via proton symport, rxn05721
H+ [outside] + Thiamine phosphate [outside] <=> H+ [inside] + Thiamine phosphate [inside]
  Trimetaphosphate transport in via proton symport, rxn05722
H+ [outside] + Phosphocreatine [outside] <=> H+ [inside] + Phosphocreatine [inside]
  Phosphocreatine transport in via proton symport, rxn05723
H+ [outside] + 2'-Cytidylic acid [outside] <=> H+ [inside] + 2'-Cytidylic acid [inside]
  Cytidine- 2'- Monophosphate transport in via proton symport, rxn05724
H+ [outside] + Ciliatine [outside] <=> H+ [inside] + Ciliatine [inside]
  2-Aminoethyl Phosphonic Acid transport in via proton symport, rxn05725
H+ [outside] + Fosfonet [outside] <=> H+ [inside] + Fosfonet [inside]
  Phosphono Acetic Acid transport in via proton symport, rxn05726; dG'0 0.0 +/- 1.3 kcal/mol (Group contribution)
H+ [outside] + 2-Deoxy-D-glucose 6-phosphate [outside] <=> H+ [inside] + 2-Deoxy-D-glucose 6-phosphate [inside]
  2-Deoxy-D-Glucose 6-Phosphate transport in via proton symport, rxn05727
H+ [outside] + H2S2O3 [outside] <=> H+ [inside] + H2S2O3 [inside]
  Thiosulfate transport in via proton symport, rxn05728
H+ [outside] + Tetrathionate [outside] <=> H+ [inside] + Tetrathionate [inside]
  Tetrathionate transport in via proton symport, rxn05730
H+ [outside] + Taurocholate [outside] <=> H+ [inside] + Taurocholate [inside]
  Taurocholic Acid transport in via proton symport, rxn05731
1,2-Diacyl-sn-glycerol didodecanoyl [outside] <=> 1,2-Diacyl-sn-glycerol didodecanoyl [inside]
  1,2 diacylglycerol transport via flipping (periplasm to cytoplasm, n-C12:0), rxn07912; BiGG 12DGR120tipp; also called 1,2 diacylglycerol transport via flipping (n-C12:0)
1,2-Diacyl-sn-glycerol ditetradecanoyl [outside] <=> 1,2-Diacyl-sn-glycerol ditetradecanoyl [inside]
  1,2 diacylglycerol transport via flipping (periplasm to cytoplasm, n-C14:0), rxn07913; BiGG 12DGR140tipp; also called 1,2 diacylglycerol transport via flipping (n-C14:0)
1,2-Diacyl-sn-glycerol ditetradec-7-enoyl [outside] <=> 1,2-Diacyl-sn-glycerol ditetradec-7-enoyl [inside]
  1,2 diacylglycerol transport via flipping (periplasm to cytoplasm, n-C14:1), rxn07914; BiGG 12DGR141tipp; also called 1,2 diacylglycerol transport via flipping (n-C14:1)
1,2-Diacyl-sn-glycerol dihexadecanoyl [outside] <=> 1,2-Diacyl-sn-glycerol dihexadecanoyl [inside]
  1,2 diacylglycerol transport via flipping (periplasm to cytoplasm, n-C16:0), rxn07915; BiGG 12DGR160tipp; also called 1,2 diacylglycerol transport via flipping (n-C16:0)
1,2-Diacyl-sn-glycerol dihexadec-9-enoyl [outside] <=> 1,2-Diacyl-sn-glycerol dihexadec-9-enoyl [inside]
  1,2 diacylglycerol transport via flipping (periplasm to cytoplasm, n-C16:1), rxn07916; BiGG 12DGR161tipp; also called 1,2 diacylglycerol transport via flipping (n-C16:1)
1,2-Diacyl-sn-glycerol dioctadecanoyl [outside] <=> 1,2-Diacyl-sn-glycerol dioctadecanoyl [inside]
  1,2 diacylglycerol transport via flipping (periplasm to cytoplasm, n-C18:0), rxn07917; BiGG 12DGR180tipp; also called 1,2 diacylglycerol transport via flipping (n-C18:0)
1,2-Diacyl-sn-glycerol dioctadec-11-enoyl [outside] <=> 1,2-Diacyl-sn-glycerol dioctadec-11-enoyl [inside]
  1,2 diacylglycerol transport via flipping (periplasm to cytoplasm, n-C18:1), rxn07918; BiGG 12DGR181tipp; also called 1,2 diacylglycerol transport via flipping (n-C18:1)
(R)-1,2-Propanediol [inside] <=> (R)-1,2-Propanediol [outside]
  (R)-Propane-1,2-diol transport via diffusion (extracellular to periplasm), rxn07919; dG'0 0.0 +/- 0.9 kcal/mol (Group contribution); MetaCyc TRANS-RXN0-467; BiGG 12PPDRtex, 12PPDRtpp; also called (R)-Propane-1,2-diol facilitated transport; (R)-Propane-1,2-diol transport via diffusion; TRANS-RXN0-467.cp
(R)-1,2-Propanediol [outside] <=> (R)-1,2-Propanediol [inside]
  TRANS-RXN0-467.cp, rxn07920; dG'0 0.0 +/- 0.9 kcal/mol (Group contribution); MetaCyc TRANS-RXN0-467; BiGG 12PPDRtex, 12PPDRtpp; also called (R)-Propane-1,2-diol facilitated transport; (R)-Propane-1,2-diol transport via diffusion; obsolete duplicate of rxn07919
1,2-Propanediol [inside] <=> 1,2-Propanediol [outside]
  (S)-Propane-1,2-diol transport via diffusion (extracellular to periplasm), rxn07921; dG'0 0.0 +/- 0.9 kcal/mol (Group contribution); BiGG 12PPDStex, 12PPDStpp, 12PPDt; also called (S)-Propane-1,2-diol facilitated transport; (S)-Propane-1,2-diol transport via diffusion; S-Propane-1,2-diol facilitated transport
1,2-Propanediol [outside] <=> 1,2-Propanediol [inside]
  (S)-Propane-1,2-diol facilitated transport (periplasm), rxn07922; dG'0 0.0 +/- 0.9 kcal/mol (Group contribution); BiGG 12PPDStex, 12PPDStpp, 12PPDt; also called (S)-Propane-1,2-diol facilitated transport; (S)-Propane-1,2-diol transport via diffusion; S-Propane-1,2-diol facilitated transport; obsolete duplicate of rxn07921, rxn10140
H2O [inside] + ATP [inside] + Amylose [outside] => ADP [inside] + Phosphate [inside] + H+ [inside] + Amylose [inside]
  1,4-alpha-D-glucan transport via ABC system (periplasm), rxn07923; dG'0 -6.3 +/- 0.1 kcal/mol (eQuilibrator); BiGG 14GLUCANabcpp; also called 1,4-alpha-D-glucan transport via ABC system
Amylose [inside] <=> Amylose [outside]
  1,4-alpha-D-glucan transport via diffusion (extracellular to periplasm) irreversible, rxn07924; BiGG 14GLUCANtexi; also called 1,4-alpha-D-glucan transport via diffusion irreversible
2',3'-Cyclic AMP [inside] <=> 2',3'-Cyclic AMP [outside]
  23cAMP transport via diffusion (extracellular to periplasm), rxn07925; BiGG 23CAMPtex; also called 23cAMP transport via diffusion
2',3'-Cyclic CMP [inside] <=> 2',3'-Cyclic CMP [outside]
  23cCMP transport via diffusion (extracellular to periplasm), rxn07926; BiGG 23CCMPtex; also called 23cCMP transport via diffusion
2',3'-Cyclic GMP [inside] <=> 2',3'-Cyclic GMP [outside]
  23cGMP transport via diffusion (extracellular to periplasm), rxn07927; BiGG 23CGMPtex; also called 23cGMP transport via diffusion
2',3'-Cyclic UMP [inside] <=> 2',3'-Cyclic UMP [outside]
  23cUMP transport via diffusion (extracellular to periplasm), rxn07928; BiGG 23CUMPtex; also called 23cUMP transport via diffusion
H+ [outside] + 2,3-Diaminopropionate [outside] <=> H+ [inside] + 2,3-Diaminopropionate [inside]
  2,3-diaminopropionate transport in via proton symport, rxn07929; dG'0 0.0 +/- 1.2 kcal/mol (Group contribution); BiGG 23DAPPAt2pp
2,3-Diaminopropionate [inside] <=> 2,3-Diaminopropionate [outside]
  2,3-diaminopropionate transport via diffusion, rxn07930; dG'0 0.0 +/- 1.2 kcal/mol (Group contribution); BiGG 23DAPPAtex
meso-2,6-Diaminopimelate [inside] <=> meso-2,6-Diaminopimelate [outside]
  meso-2,6-Diaminoheptanedioate transport via diffusion (extracellular to periplasm), rxn07931; BiGG 26DAHtex; also called meso-2,6-Diaminoheptanedioate transport via diffusion
2-dodecanoyl-sn-glycerol 3-phosphate [outside] <=> 2-dodecanoyl-sn-glycerol 3-phosphate [inside]
  2-Acyl-sn-glycero-3-phosphatidate (n-C12:0) transporter via facilitated diffusion (periplasm), rxn07932; BiGG 2AGPA120tipp; also called 2-Acyl-sn-glycero-3-phosphatidate (n-C12:0) transporter via facilitated diffusion
2-tetradecanoyl-sn-glycerol 3-phosphate [outside] <=> 2-tetradecanoyl-sn-glycerol 3-phosphate [inside]
  2-Acyl-sn-glycero-3-phosphatidate (n-C14:0) transporter via facilitated diffusion (periplasm), rxn07933; BiGG 2AGPA140tipp; also called 2-Acyl-sn-glycero-3-phosphatidate (n-C14:0) transporter via facilitated diffusion
2-tetradec-7-enoyl-sn-glycerol 3-phosphate [outside] <=> 2-tetradec-7-enoyl-sn-glycerol 3-phosphate [inside]
  2-Acyl-sn-glycero-3-phosphatidate (n-C14:1) transporter via facilitated diffusion (periplasm), rxn07934; BiGG 2AGPA141tipp; also called 2-Acyl-sn-glycero-3-phosphatidate (n-C14:1) transporter via facilitated diffusion
2-hexadecanoyl-sn-glycerol 3-phosphate [outside] <=> 2-hexadecanoyl-sn-glycerol 3-phosphate [inside]
  2-Acyl-sn-glycero-3-phosphatidate (n-C16:0) transporter via facilitated diffusion (periplasm), rxn07935; BiGG 2AGPA160tipp; also called 2-Acyl-sn-glycero-3-phosphatidate (n-C16:0) transporter via facilitated diffusion
2-hexadec-9-enoyl-sn-glycerol 3-phosphate [outside] <=> 2-hexadec-9-enoyl-sn-glycerol 3-phosphate [inside]
  2-Acyl-sn-glycero-3-phosphatidate (n-C16:1) transporter via facilitated diffusion (periplasm), rxn07936; BiGG 2AGPA161tipp; also called 2-Acyl-sn-glycero-3-phosphatidate (n-C16:1) transporter via facilitated diffusion
2-octadecanoyl-sn-glycerol 3-phosphate [outside] <=> 2-octadecanoyl-sn-glycerol 3-phosphate [inside]
  2-Acyl-sn-glycero-3-phosphatidate (n-C18:0) transporter via facilitated diffusion (periplasm), rxn07937; BiGG 2AGPA180tipp; also called 2-Acyl-sn-glycero-3-phosphatidate (n-C18:0) transporter via facilitated diffusion